Pathway figure: Proposed functional role of PRMT1 in GSC growth
Paper: Inhibition of PRMT1 Suppresses the Growth of U87MG-Derived Glioblastoma Stem Cells by Blocking the STAT3 Signaling Pathway. Nayeong Yuk, et al. Int J Mol Sci. 2024 Mar;25(5). PMC10931587, F9
Possible Homo sapiens genes, matched automatically to the figure's text: JAK1, JAK2, JAK3, TYK2, CALM1, CALM2, CALM3, KRIT1, CAMKMT, PRMT1, STAT3, SUCLG2

Caption: Proposed functional role of PRMT1 in GSC growth. Inhibition of PRMT1 suppresses the growth of GSCs by blocking the STAT3 signaling pathway
